Automatic matches of the figure's words to Homo sapiens gene names (unchecked): TLR2, RAC1, IRS1, GRB2, MDM2, BAD, RXRA

Caption: Core pathway of AP intervened by SHG (PI3K-Akt signaling pathway). AP = acute pharyngitis, SHG = Shuangyang houbitong granules
Paper: Exploring the mechanism of action of Shuangyang houbitong granules in the treatment of acute pharyngitis based on network pharmacology and molecular docking. Jiying Zhou, et al. Medicine (Baltimore). 2024 Mar 29;103(13). PMC10977574, F7
Pathway figure: Core pathway of AP intervened by SHG (PI3K-Akt signaling pathway)
